MNXR119785: sn-1 stearoyl-lipid 9-desaturase

Reaction: 2 a reduced ferredoxin [iron-sulfur] cluster + 2 H(+) + DG(18:0/16:0/0:0) + O2 = 2 an oxidized ferredoxin [iron-sulfur] cluster + 1-(9Z-octadecenoyl)-2-hexadecanoyl-sn-glycerol + 2 H2O
Mass and charge balanced.
EC numbers: 1.14.19.28 (sn-1 stearoyl-lipid 9-desaturase)

The same reaction in each source database:
- MetaCyc RXN-16028: 1-stearoyl-2-palmitoyl-sn-glycerol + 2 a reduced ferredoxin [iron-sulfur] cluster + dioxygen + 2 H+ => 1-oleoyl-2-palmitoyl-sn-glycerol + 2 an oxidized ferredoxin [iron-sulfur] cluster + 2 H2O
